Decreased, GABA release
Key event 1179, AOP-Wiki

Level of organisation: Cellular
Component: process transport (GO:0006810), object gamma-aminobutyric acid (CHEBI:16865), action decreased
Upstream events: Decreased, sodium conductance 2

Part of:
- Sodium channel (Nav1.1) inhibition leading to population decline (AOP 197, as key event)